# ARMC10
Organism: Homo sapiens
Identifier: Q8N2F6
Protein name: Armadillo repeat-containing protein 10

Regulation collected from pathway and interaction resources:
- PRKAA1+PRKAA2+PRKAB1+PRKAB2+PRKAG1+PRKAG2+PRKAG3 complex activates ARMC10 [SIGNOR; PMID 30631047]
- PRKAG2 (5'-AMP-activated protein kinase subunit gamma-2) acts on ARMC10 [SIGNOR; PMID 30631047]
- Signalling regulators without a cited paper, each acts on ARMC10: PRKAA2 [PhosphoSite]
- Phosphorylation at Ser45 by PRKAG2 [PhosphoSite, SIGNOR; PMID 30631047]; PRKAG1 [PhosphoSite, SIGNOR; PMID 30631047]; PRKAG3 [PhosphoSite, SIGNOR; PMID 30631047]; PRKAA1 [PhosphoSite, SIGNOR; PMID 30631047]; PRKAB1 [PhosphoSite, SIGNOR; PMID 30631047]; PRKAB2 [PhosphoSite, SIGNOR; PMID 30631047]; PRKAA2 [PhosphoSite, SIGNOR; PMID 30631047]

Intercellular roles and location: intracellular, transmembrane, transmembrane predicted